tetrathiomolybdate
Rattus norvegicus, Comparative Toxicogenomics Database, MeSH C020809

Tetrathiomolybdate results in decreased expression of protein:
- Cp, Hmox1, Sod1 (PMID 21784888)
- Vegfa (PMID 16277669)

Tetrathiomolybdate results in decreased expression of mRNA:
- Cpt1a, Hmgcs2, Ppara, Tfb1m (PMID 21784888)

Tetrathiomolybdate results in increased expression of protein:
- Ccs (PMID 21784888)

Interactions in context:
- [Copper deficiency co-treated with tetrathiomolybdate] results in increased cleavage of BCL2L11 protein (PMID 22276220)
- [Copper deficiency co-treated with tetrathiomolybdate] results in increased expression of BCL2L11 protein (PMID 22276220)
- [Copper deficiency co-treated with tetrathiomolybdate] results in increased cleavage of CASP3 protein (PMID 22276220)
- [Copper deficiency co-treated with tetrathiomolybdate] results in increased expression of CASP3 protein (PMID 22276220)
- [Copper deficiency co-treated with tetrathiomolybdate] results in increased cleavage of CASP8 protein (PMID 22276220)
- [Copper deficiency co-treated with tetrathiomolybdate] results in increased expression of CASP8 protein (PMID 22276220)
- [Copper deficiency co-treated with tetrathiomolybdate] results in decreased expression of ELN mRNA (PMID 22276220)
- [Copper deficiency co-treated with tetrathiomolybdate] results in decreased expression of ELN protein (PMID 22276220)
- [Copper deficiency co-treated with tetrathiomolybdate] inhibits the reaction [EP300 protein binds to HIF1A protein] (PMID 22276220)
- [Copper deficiency co-treated with tetrathiomolybdate] results in increased expression of EP300 protein (PMID 22276220)
- [Copper deficiency co-treated with tetrathiomolybdate] results in decreased expression of FBLN1 mRNA (PMID 22276220)
- [Copper deficiency co-treated with tetrathiomolybdate] results in decreased expression of FBLN1 protein (PMID 22276220)
- [Copper deficiency co-treated with tetrathiomolybdate] results in increased expression of FBLN5 mRNA (PMID 22276220)
- [Copper deficiency co-treated with tetrathiomolybdate] results in increased expression of FBLN5 protein (PMID 22276220)
- [Copper deficiency co-treated with tetrathiomolybdate] results in decreased expression of FBN1 mRNA (PMID 22276220)
- [Copper deficiency co-treated with tetrathiomolybdate] results in decreased expression of FBN1 protein (PMID 22276220)
- [Copper deficiency co-treated with tetrathiomolybdate] results in decreased expression of HIF1A protein (PMID 22276220)
- [Copper deficiency co-treated with tetrathiomolybdate] results in decreased expression of ITGB6 mRNA (PMID 22276220)
- [Copper deficiency co-treated with tetrathiomolybdate] results in decreased expression of LOX mRNA (PMID 22276220)
- [Copper deficiency co-treated with tetrathiomolybdate] results in decreased expression of LOX protein (PMID 22276220)
- [Copper deficiency co-treated with tetrathiomolybdate] results in decreased phosphorylation of MAPK1 protein (PMID 22276220)
- [Copper deficiency co-treated with tetrathiomolybdate] results in decreased phosphorylation of MAPK3 protein (PMID 22276220)
- [Copper deficiency co-treated with tetrathiomolybdate] results in decreased phosphorylation of PTK2 protein (PMID 22276220)
- [Copper deficiency co-treated with tetrathiomolybdate] results in increased expression of TP53 protein (PMID 22276220)
- [Copper deficiency co-treated with tetrathiomolybdate] results in decreased expression of VEGFA mRNA (PMID 22276220)
- [Copper deficiency co-treated with tetrathiomolybdate] results in decreased expression of VEGFA protein (PMID 22276220)
